Pathway figure: Dual roles of yes-associated protein (YAP) in colorectal cancer
Paper: Dual roles of yes-associated protein (YAP) in colorectal cancer. Chunlin Ou, et al. Oncotarget. 2017 Sep 26;8(43):75727-75741. PMC5650460, F1
Text mining of the figure suggests these Homo sapiens genes: MTOR, EGFR, SHH
Text mining of the figure suggests these Mus musculus genes: Mtor, Egfr, Shh

Caption: GPCR pathway activates or inhibits the YAP; Estrogen pathway inhibits YAP and YAP activates Estrogen pathway; PI3K/AKT pathway activates YAP and YAP also activates PIK/AKT pathway; Notch pathway activates YAP and YAP also activates PIK/AKT pathway; Shh pathway activates YAP and YAP also activates shh pathway; Wnt pathway activates YAP and YAP activates or inhibits Wnt pathway; YAP activates or inhibits TGF-beta pathway; EGFR pathway activates YAP and YAP also activates EGFR pathway; mTOR pathway activates or inhibits YAP and YAP activates mTOR pathway; IL-6R pathway activates YAP; MAPK pathway activates or inhibits YAP and YAP activates MAPK pathway. In this diagram, the symbol “”represents promoted; the symbol “”represents inhibited; and the symbol “” represents inter-promoted. GPCR, G protein coupled receptors; GPCR, G-protein-coupled receptors; EGFR, epidermal growth factor receptor; Shh, Sonic Hedgehog; PI3K, phosphoinositide 3-kinase.
